An enzyme class
Reactions measured:
- L-Proline + NADP+ <-> H+ + NADPH + 1-Pyrroline-2-carboxylate
- NAD+ + L-Proline <-> NADH + H+ + 1-Pyrroline-2-carboxylate
- NADP+ + L-Pipecolate <-> H+ + NADPH + delta1-Piperideine-2-carboxylate
- NAD+ + L-Pipecolate <-> NADH + H+ + delta1-Piperideine-2-carboxylate

EC 1.5.1.49, 1-pyrroline-2-carboxylate reductase [NAD(P)H] (SABIO-RK enzyme)
Other names: L-proline:NAD(P)+ 2-oxidoreductase
Class: Oxidoreductases > Acting on the CH-NH group of donors > With NAD(+) or NADP(+) as acceptor